Disintegrin and metalloproteinase domain-containing protein 17 (ADAM17, UniProt P78536)

Organism: Homo sapiens
EC: 3.4.24.86

Function:
Cleaves the membrane-bound precursor of TNF-alpha to its mature soluble form. Responsible for the proteolytical release of soluble JAM3 from endothelial cells surface. Responsible for the proteolytic release of several other cell-surface proteins, including p75 TNF-receptor, interleukin 1 receptor type II, p55 TNF-receptor, transforming growth factor-alpha, L-selectin, growth hormone receptor, MUC1 and the amyloid precursor protein. Acts as an activator of Notch pathway by mediating cleavage of Notch, generating the membrane-associated intermediate fragment called Notch extracellular truncation (NEXT). Plays a role in the proteolytic processing of ACE2.

Regulation:
Disintegrin and metalloproteinase domain-containing protein 17 activates (+) Receptor tyrosine-protein kinase erbB-2